L-homocysteine biosynthesis in Pseudomonas fluorescens (strain ATCC BAA-477 / NRRL B-23932 / Pf-5)

Class: Amino-acid biosynthesis

Sub-pathway: L-homocysteine from S-adenosyl-L-homocysteine
Step 1 of 1: Adenosylhomocysteinase, gene ahcY (PFL_5798), UniProt Q4K4H7, EC 3.13.2.1
  S-adenosyl-L-homocysteine + H2O = L-homocysteine + adenosine [RHEA:21708]
  Cofactors: NAD(+)
  Location: Cytoplasm
  Evidence for the pathway: by sequence model
